Pathway figure: Innate Immune Response to Viral Vectors in Gene Therapy
Paper: Innate Immune Response to Viral Vectors in Gene Therapy. Yixuan Wang, et al. Viruses. 2023 Sep;15(9):1801. PMC10536768, F2
Text mining of the figure suggests these Homo sapiens genes: TLR2, TLR9, CGAS, MYD88, TLR4, IRF7, TBK1, IRF3, IFNAR1

Caption: An overview of the innate response to Ad vectors. (A) Upon Ad infection, the genomic DNA of Ad can serve as a PAMP, leading to the activation of TLR2 and TLR9. TLRs subsequently trigger the activation of NF-κB and IRF7. This cascade of activation culminates in the regulation of the production of IFN-I and ISGs []. (B) DsDNA within the Ad genome propels the engagement of the cGAS-STING signaling pathway [].
